Candidate Homo sapiens genes, from OCR of the figure and alias matching: BPIFA4P, PARP1, COL11A2, PARP2, PARP3, PARP4, PARP6, PARP8, PARP9, PARP10, PARP11, PARP12, PARP14, PARP15, PARP16, TNKS, TNKS2, TIPARP, ERVK-9, ERVK-11, ERVK-19, ATM, ATR, ANTXR1, MMAB, SERPINA2, CHEK1, PRKDC

Caption: Fundamental mechanisms of DNA repair and checkpoints. The DNA damage response (DDR) engages multiple repair pathways, including nucleotide excision repair (NER), base excision repair (BER), mismatch repair (MMR), homologous recombination (HR), and non-homologous end-joining (NHEJ). Cell cycle checkpoints (G1, S, G2/M) are coordinated by key kinases such as ATM, ATR, CHK1, and CHK2, which pause the cycle to allow repair or trigger apoptosis if damage is irreparable. Together, these pathways safeguard genomic integrity and maintain cellular homeostasis (Images were drawn by AI and further edited with adobe illustrator)
Paper: Synthetic lethality and DNA damage response targeting in cancer stem cells: a comprehensive review. Usamah Sayed, et al. Discov Oncol. 2026 Dec;17(NA). PMC13004795, F2
Pathway figure: Fundamental mechanisms of DNA repair and checkpoints
